MNXR188509: Nicotinamide ribonucleotide phosphohydrolase

Reaction: beta-nicotinamide D-riboside + phosphate = beta-nicotinamide D-ribonucleotide + H2O
Mass and charge balanced.
EC numbers: 3.1.3.-; 3.1.3.5 (5'-nucleotidase)

The same reaction in each source database:
- BiGG NMNHYD (Nicotinamide ribonucleotide phosphohydrolase): Phosphate + N Ribosylnicotinamide C11H15N2O5 = H2O H2O + NMN C11H14N2O8P
- BiGG NMNHYD_1 (Nicotinamide ribonucleotide phosphohydrolase): H+ + Phosphate + N Ribosylnicotinamide C11H15N2O5 = H2O H2O + NMN C11H14N2O8P
- BiGG NMNR (Nmn hydrolysis): Phosphate + N Ribosylnicotinamide C11H15N2O5 = H2O H2O + NMN C11H14N2O8P
- KEGG R02323 (nicotinamide ribonucleotide phosphohydrolase): Nicotinamide D-ribonucleotide + H2O <=> Nicotinamide-beta-riboside + Orthophosphate
- MetaCyc RXN-5841: beta-nicotinamide D-ribonucleotide + H2O => 1-(beta-D ribofuranosyl)nicotinamide + phosphate
- Rhea 30815: beta-nicotinamide D-ribonucleotide + H2O = beta-nicotinamide D-riboside + phosphate
- ModelSEED rxn01670 (Nicotinamide ribonucleotide phosphohydrolase; R02323; nmn hydrolysis): H2O + Nicotinamide ribonucleotide = Phosphate + N-Ribosylnicotinamide
- ModelSEED rxn24118 (RXN-5841.p; Nicotinamide ribonucleotide phosphohydrolase; nmn hydrolysis): H2O + Nicotinamide ribonucleotide = Phosphate + N-Ribosylnicotinamide
- ModelSEED rxn30500 (nmn hydrolysis; NMNR; Nicotinamide ribonucleotide phosphohydrolase): H2O + Nicotinamide ribonucleotide = Phosphate + N-Ribosylnicotinamide
- ModelSEED rxn30860 (RXN-5841; Nicotinamide ribonucleotide phosphohydrolase; nmn hydrolysis; reac_837): H2O + Nicotinamide ribonucleotide = Phosphate + N-Ribosylnicotinamide
- VMH NTD5_a: Water + NMN => hydrogenphosphate + N-Ribosylnicotinamide
